(2E,8Z,11Z,14Z)-eicosatetraenoyl-CoA + NADPH + H(+) = (8Z,11Z,14Z)-eicosatrienoyl-CoA + NADP(+)
Rhea reaction RHEA:39319

Left side:
- (2E,8Z,11Z,14Z)-eicosatetraenoyl-CoA [(2E,8Z,11Z,14Z)-icosatetraenoyl-CoA(4−)]: CHEBI:76412; formula C41H62N7O17P3S, charge -4; SMILES CCCCC/C=C\C/C=C\C/C=C\CCCC/C=C/C(=O)SCCNC(=O)CCNC(=O)[C@H](O)C(C)(C)COP(=O)([O-])OP(=O)([O-])OC[C@H]1O[C@@H](n2cnc3c(N)ncnc32)[C@H](O)[C@@H]1OP(=O)([O-])[O-]
- NADPH [NADPH(4−)]: CHEBI:57783; formula C21H26N7O17P3, charge -4; SMILES NC(=O)C1=CN([C@@H]2O[C@H](COP(=O)([O-])OP(=O)([O-])OC[C@H]3O[C@@H](n4cnc5c(N)ncnc54)[C@H](OP(=O)([O-])[O-])[C@@H]3O)[C@@H](O)[C@H]2O)C=CC1
- H(+) [hydron]: CHEBI:15378; formula H, charge 1; SMILES [H+]
Right side:
- (8Z,11Z,14Z)-eicosatrienoyl-CoA [(8Z,11Z,14Z)-icosatrienoyl-CoA(4−)]: CHEBI:74264; formula C41H64N7O17P3S, charge -4; SMILES CCCCC/C=C\C/C=C\C/C=C\CCCCCCC(=O)SCCNC(=O)CCNC(=O)[C@H](O)C(C)(C)COP(=O)([O-])OP(=O)([O-])OC[C@H]1O[C@@H](n2cnc3c(N)ncnc32)[C@H](O)[C@@H]1OP(=O)([O-])[O-]
- NADP(+) [NADP(3−)]: CHEBI:58349; formula C21H25N7O17P3, charge -3; SMILES NC(=O)c1ccc[n+]([C@@H]2O[C@H](COP(=O)([O-])OP(=O)([O-])OC[C@H]3O[C@@H](n4cnc5c(N)ncnc54)[C@H](OP(=O)([O-])[O-])[C@@H]3O)[C@@H](O)[C@H]2O)c1
Reaction SMILES (left to right): CCCCC/C=C\C/C=C\C/C=C\CCCC/C=C/C(=O)SCCNC(=O)CCNC(=O)[C@H](O)C(C)(C)COP(=O)([O-])OP(=O)([O-])OC[C@H]1O[C@@H](N2C=NC3=C2N=CN=C3N)[C@H](O)[C@@H]1OP(=O)([O-])[O-].NC(=O)C1=CN([C@@H]2O[C@H](COP(=O)([O-])OP(=O)([O-])OC[C@H]3O[C@@H](N4C=NC5=C4N=CN=C5N)[C@H](OP(=O)([O-])[O-])[C@@H]3O)[C@@H](O)[C@H]2O)C=CC1.[H+]>>CCCCC/C=C\C/C=C\C/C=C\CCCCCCC(=O)SCCNC(=O)CCNC(=O)[C@H](O)C(C)(C)COP(=O)([O-])OP(=O)([O-])OC[C@H]1O[C@@H](N2C=NC3=C2N=CN=C3N)[C@H](O)[C@@H]1OP(=O)([O-])[O-].NC(=O)C1=CC=C[N+]([C@@H]2O[C@H](COP(=O)([O-])OP(=O)([O-])OC[C@H]3O[C@@H](N4C=NC5=C4N=CN=C5N)[C@H](OP(=O)([O-])[O-])[C@@H]3O)[C@@H](O)[C@H]2O)=C1
Status: approved, chemically balanced.
Gene Ontology function: GO:0019166 trans-2-enoyl-CoA reductase (NADPH) activity
Specific form of: a long-chain (2E)-enoyl-CoA + NADPH + H(+) = a long-chain 2,3-saturated fatty acyl-CoA + NADP(+) (RHEA:87663)

Enzymes curated in Swiss-Prot (4 proteins, 4 organisms):
- Homo sapiens (Human): TECR, Very-long-chain enoyl-CoA reductase (Q9NZ01; physiological direction left-to-right; experimental; PMID:12482854)
- Bos taurus (Bovine): TECR, Very-long-chain enoyl-CoA reductase (Q3ZCD7; physiological direction left-to-right; by similarity)
- Mus musculus (Mouse): Tecr, Very-long-chain enoyl-CoA reductase (Q9CY27; physiological direction left-to-right; by similarity)
- Rattus norvegicus (Rat): Tecr, Very-long-chain enoyl-CoA reductase (Q64232; physiological direction left-to-right; by similarity)

Literature: PMID:12482854
